MNXR157410: Fatty Acid Beta Oxidation (C8:1->C6:1), Mitochondrial

Reaction: NADH (MNXM10) + acetyl-CoA (MNXM1104266) + FADH2 (MNXM1105762) + (3Z)-hexenoyl-CoA (MNXM1364160) + 3 H(+) (MNXM1) = FAD (MNXM1364149) + CoA (MNXM727276) + (5Z)-octenoyl-CoA (MNXM744804) + NAD(+) (MNXM8) + H2O (WATER)
Mass and charge balanced.
Compounds:
- NADH (MNXM10; chebi:57945), C21H27N7O14P2, charge -2, SMILES NC(=O)C1=CN([C@@H]2O[C@H](COP(=O)([O-])OP(=O)([O-])OC[C@H]3O[C@@H](N4C=NC5=C4N=CN=C5N)[C@H](O)[C@@H]3O)[C@@H](O)[C@H]2O)C=CC1
- acetyl-CoA (MNXM1104266; chebi:57288), C23H34N7O17P3S, charge -4, SMILES CC(=O)SCCNC(=O)CCNC(=O)[C@H](O)C(C)(C)COP(=O)([O-])OP(=O)([O-])OC[C@H]1O[C@@H](N2C=NC3=C2N=CN=C3N)[C@H](O)[C@@H]1OP(=O)([O-])[O-]
- FADH2 (MNXM1105762; chebi:58307), C27H33N9O15P2, charge -2, SMILES CC1=CC2=C(C=C1C)N(C[C@H](O)[C@H](O)[C@H](O)COP(=O)([O-])OP(=O)([O-])OC[C@H]1O[C@@H](N3C=NC4=C3N=CN=C4N)[C@H](O)[C@@H]1O)C1=C(N2)C(=O)NC(=O)N1
- (3Z)-hexenoyl-CoA (MNXM1364160; chebi:85415), C27H40N7O17P3S, charge -4, SMILES CC/C=C\CC(=O)SCCNC(=O)CCNC(=O)[C@H](O)C(C)(C)COP(=O)([O-])OP(=O)([O-])OC[C@H]1O[C@@H](N2C=NC3=C2N=CN=C3N)[C@H](O)[C@@H]1OP(=O)([O-])[O-]
- H(+) (MNXM1; mnx:PROTON), H, charge 1, SMILES [H+]
- FAD (MNXM1364149; chebi:57692), C27H33N9O15P2, charge 0, SMILES CC1=CC2=C(C=C1C)N(C[C@H](O)[C@H](O)[C@H](O)COP(=O)(O)OP(=O)(O)OC[C@H]1O[C@@H](N3C=NC4=C3N=CN=C4N)[C@H](O)[C@@H]1O)C1=NC(=O)NC(=O)C1=N2
- CoA (MNXM727276; chebi:57287), C21H32N7O16P3S, charge -4, SMILES CC(C)(COP(=O)([O-])OP(=O)([O-])OC[C@H]1O[C@@H](N2C=NC3=C2N=CN=C3N)[C@H](O)[C@@H]1OP(=O)([O-])[O-])[C@@H](O)C(=O)NCCC(=O)NCCS
- (5Z)-octenoyl-CoA (MNXM744804; chebi:233856), C29H44N7O17P3S, charge -4, SMILES CC/C=C\CCCC(=O)SCCNC(=O)CCNC(=O)[C@H](O)C(C)(C)COP(=O)([O-])OP(=O)([O-])OC[C@H]1O[C@@H](N2C=NC3=C2N=CN=C3N)[C@H](O)[C@@H]1OP(=O)([O-])[O-]
- NAD(+) (MNXM8; chebi:57540), C21H26N7O14P2, charge -1, SMILES NC(=O)C1=CC=C[N+]([C@@H]2O[C@H](COP(=O)([O-])OP(=O)([O-])OC[C@H]3O[C@@H](N4C=NC5=C4N=CN=C5N)[C@H](O)[C@@H]3O)[C@@H](O)[C@H]2O)=C1
- H2O (WATER; mnx:WATER), H2O, charge 0, SMILES [H]O[H]

The same reaction in each source database:
- BiGG FAOXC81C61m (Fatty Acid Beta Oxidation (C8:1->C6:1), Mitochondrial): Acetyl-CoA + Flavin adenine dinucleotide reduced + H+ + Nicotinamide adenine dinucleotide - reduced + 3-Hexenoyl Coenzyme A = Coenzyme A + Flavin adenine dinucleotide oxidized + H2O H2O + Nicotinamide adenine dinucleotide + 5-Octenoyl Coenzyme A
